Chen2004 - Cell Cycle Regulation (BioModels BIOMD0000000056)

Organism: Saccharomyces cerevisiae
Publication: PMID 15169868
Annotated as: KEGG sce04111, GO:0000278, Reactome REACT_152

Chen2004 - Cell Cycle Regulation
This is a hypothetical model of cell cycle that describes the molecular mechanism for regulating DNA synthesis, bud emergence, mitosis, and cell division in budding yeast.
This model is described in the article:
Integrative analysis of cell cycle control in budding yeast.
Chen KC, Calzone L, Csikasz-Nagy A, Cross FR, Novak B, Tyson JJ
Mol. Biol. Cell. [2004 Aug; Volume: 15 (Issue: 8 )] Page info: 3841-62
Abstract:
The adaptive responses of a living cell to internal and external signals are controlled by networks of proteins whose interactions are so complex that the functional integration of the network cannot be comprehended by intuitive reasoning alone. Mathematical modeling, based on biochemical rate equations, provides a rigorous and reliable tool for unraveling the complexities of molecular regulatory networks. The budding yeast cell cycle is a challenging test case for this approach, because the control system is known in exquisite detail and its function is constrained by the phenotypic properties of >100 genetically engineered strains. We show that a mathematical model built on a consensus picture of this control system is largely successful in explaining the phenotypes of mutants described so far. A few inconsistencies between the model and experiments indicate aspects of the mechanism that require revision. In addition, the model allows one to frame and critique hypotheses about how the division cycle is regulated in wild-type and mutant cells, to predict the phenotypes of new mutant combinations, and to estimate the effective values of biochemical rate constants that are difficult to measure directly in vivo.
The model reproduces the time profiles of the different species in Figure 2 of the paper. The figure depicts the cycle of a daughter cell. Since the Mass Doubling Time (MDT) is 90 minutes, time t=90 from the model simulation will correspond to time t=0 in the paper. The model was successfully tested using MathSBML and SBML odeSolver.
To create a valid SBML file, a local parameter k=1 was added in the reaction 'Inactivation_274_CDC20'. Also, in order to annotate the protein and to have the interaction in the reaction graph to match figure 1 of the article, the reaction rate constants k_{mad2}, k_{bub2} and k_{lte1} are considered as species and renamed as MAD2, BUB2 and LTE1 in the model.

Compartments: cell (size 1) GO:0005623

Species
- BCK2: UniProt P33306 BCK2
- BUB2: initial 0.2; UniProt P26448 BUB2
- BUD: initial 0.008473
- C2: initial 0.238404; UniProt P38634 SIC1; UniProt P24869 CLB2; UniProt P24868 CLB1
- C2P: initial 0.024034; UniProt P24868 CLB1; UniProt P24869 CLB2; UniProt P38634 SIC1
- C5: initial 0.070081; UniProt P38634 SIC1; UniProt P32943 CLB6; UniProt P30283 CLB5
- C5P: initial 0.006878; UniProt P38634 SIC1; UniProt P32943 CLB6; UniProt P30283 CLB5
- CDC14: initial 0.468344; UniProt Q00684 CDC14
- CDC14T: initial 2; UniProt Q00684 CDC14
- CDC15: initial 0.656533; UniProt P27636 CDC15
- CDC15i: fixed; UniProt P27636 CDC15
- CDC20: initial 0.444296; UniProt P26309 CDC20
- CDC20i: initial 1.47204; UniProt P26309 CDC20
- CDC6: initial 0.10758; UniProt P09119 CDC6
- CDC6P: initial 0.015486; UniProt P09119 CDC6
- CDC6T: UniProt P09119 CDC6
- CDH1: initial 0.930499; UniProt P53197 CDH1
- CDH1i: initial 0.0695; UniProt P53197 CDH1
- CKIT: UniProt P38634 SIC1; UniProt P09119 CDC6
- CLB2: initial 0.146923; UniProt P24869 CLB2; UniProt P24868 CLB1
- CLB2T: initial 0.17; UniProt P24869 CLB2; UniProt P24868 CLB1
- CLB5: initial 0.0518014; UniProt P32943 CLB6; UniProt P30283 CLB5
- CLB5T: initial 0.12; UniProt P32943 CLB6; UniProt P30283 CLB5
- CLN2: initial 0.0652511; UniProt P20438 CLN2; UniProt P20437 CLN1
- CLN3: UniProt P13365 CLN3
- ESP1: initial 0.301313; UniProt Q03018 ESP1
- F2: initial 0.236058; UniProt P09119 CDC6; UniProt P24868 CLB1; UniProt P24869 CLB2
- F2P: initial 0.0273938; UniProt P09119 CDC6; UniProt P24868 CLB1; UniProt P24869 CLB2
- F5: initial 7.24e-05; UniProt P32943 CLB6; UniProt P30283 CLB5; UniProt P09119 CDC6
- F5P: initial 7.91e-05; UniProt P09119 CDC6; UniProt P30283 CLB5; UniProt P32943 CLB6
- IE: fixed; GO:0005680
- IEP: initial 0.1015; GO:0005680
- LTE1: initial 0.1; UniProt P07866 LTE1
- MAD2: initial 0.01; UniProt P40958 MAD2
- MASS: initial 1.20602; FMA:86557
- MCM1: UniProt P11746 MCM1
- NET1: initial 0.018645; UniProt P47035 NET1
- NET1P: initial 0.970271; UniProt P47035 NET1
- NET1T: initial 2.8; UniProt P47035 NET1
- ORI: initial 0.000909
- PDS1: initial 0.025612; UniProt P40316 PDS1
- PE: fixed; UniProt Q03018 ESP1
- PPX: initial 0.123179; UniProt P38698 PPX1
- RENT: initial 1.04954; GO:0030869; UniProt P47035 NET1; UniProt P06700 SIR2; UniProt Q00684 CDC14
- RENTP: initial 0.6; GO:0030869; UniProt P06700 SIR2; UniProt P47035 NET1; UniProt Q00684 CDC14
- SBF: UniProt P11938 RAP1
- SIC1: initial 0.0228776; UniProt P38634 SIC1
- SIC1P: initial 0.00641; UniProt P38634 SIC1
- SIC1T: UniProt P38634 SIC1
- SPN: initial 0.03
- SWI5: initial 0.95; UniProt P08153 SWI5
- SWI5P: initial 0.02; UniProt P08153 SWI5
- TEM1GDP: fixed; UniProt P38987 TEM1
- TEM1GTP: initial 0.9; UniProt P38987 TEM1

Reactions
1. Growth: (nothing) => MASS
   rate = mu * MASS
   GO:0016049
2. Synthesis of CLN2: (nothing) => CLN2
   modifiers: SBF (raises the rate), MASS (raises the rate)
   rate = (ksn2_p + ksn2_p_p * SBF) * MASS
   KEGG sce04110, GO:0006412
3. Degradation of CLN2: CLN2 => (nothing)
   rate = Mass_Action_1_222(kdn2, CLN2)
   GO:0008054
4. Synthesis of CLB2: (nothing) => CLB2
   modifiers: MCM1 (raises the rate), MASS (raises the rate)
   rate = (ksb2_p + ksb2_p_p * MCM1) * MASS
   GO:0006412
5. Degradation of CLB2: CLB2 => (nothing)
   rate = Mass_Action_1_222(Vdb2, CLB2)
   GO:0051437, GO:0008054
6. Synthesis of CLB5: (nothing) => CLB5
   modifiers: SBF (raises the rate), MASS (raises the rate)
   rate = (ksb5_p + ksb5_p_p * SBF) * MASS
   GO:0006412
7. Degradation of CLB5: CLB5 => (nothing)
   rate = Mass_Action_1_222(Vdb5, CLB5)
   GO:0008054, GO:0051437
8. Synthesis of SIC1: (nothing) => SIC1
   modifier: SWI5 (raises the rate)
   rate = ksc1_p + ksc1_p_p * SWI5
   GO:0006412
9. Phosphorylation of SIC1: SIC1 => SIC1P
   rate = Mass_Action_1_222(Vkpc1, SIC1)
   EC 2.7.11.22, GO:0004693, GO:0006468
10. Dephosphorylation of SIC1: SIC1P => SIC1
   rate = Mass_Action_1_222(Vppc1, SIC1P)
   EC 3.1.3.48, GO:0004721, GO:0006470
11. Fast Degradation of SIC1P: SIC1P => (nothing)
   rate = Mass_Action_1_222(kd3c1, SIC1P)
   GO:0030163
12. Assoc. of CLB2 and SIC1: CLB2 + SIC1 => C2
   rate = Mass_Action_2_221(kasb2, CLB2, SIC1)
   GO:0005515, GO:0043623
13. Dissoc. of CLB2/SIC1 complex: C2 => CLB2 + SIC1
   rate = Mass_Action_1_222(kdib2, C2)
   GO:0043624
14. Assoc. of CLB5 and SIC1: CLB5 + SIC1 => C5
   rate = Mass_Action_2_221(kasb5, CLB5, SIC1)
   GO:0043623, GO:0005515
15. Dissoc. of CLB5/SIC1: C5 => CLB5 + SIC1
   rate = Mass_Action_1_222(kdib5, C5)
   GO:0043624
16. Phosphorylation of C2: C2 => C2P
   rate = Mass_Action_1_222(Vkpc1, C2)
   EC 2.7.11.22, GO:0006468, GO:0004693
17. Dephosphorylation of C2P: C2P => C2
   rate = Mass_Action_1_222(Vppc1, C2P)
   EC 3.1.3.48, GO:0006470, GO:0004721
18. Phosphorylation of C5: C5 => C5P
   rate = Mass_Action_1_222(Vkpc1, C5)
   EC 2.7.11.22, GO:0006468, GO:0004693
19. Dephosphorylation of C5P: C5P => C5
   rate = Mass_Action_1_222(Vppc1, C5P)
   EC 3.1.3.48, GO:0006470, GO:0004721
20. Degradation of CLB2 in C2: C2 => SIC1
   rate = Mass_Action_1_222(Vdb2, C2)
   GO:0051437, GO:0008054
21. Degradation of CLB5 in C5: C5 => SIC1
   rate = Mass_Action_1_222(Vdb5, C5)
   GO:0008054, GO:0051437
22. Degradation of SIC1 in C2P: C2P => CLB2
   rate = Mass_Action_1_222(kd3c1, C2P)
   GO:0030163
23. Degradation of SIC1P in C5P: C5P => CLB5
   rate = Mass_Action_1_222(kd3c1, C5P)
   GO:0030163
24. Degradation of CLB2 in C2P: C2P => SIC1P
   rate = Mass_Action_1_222(Vdb2, C2P)
   GO:0051437, GO:0008054
25. Degradation of CLB5 in C5P: C5P => SIC1P
   rate = Mass_Action_1_222(Vdb5, C5P)
   GO:0051437, GO:0008054
26. CDC6 synthesis: (nothing) => CDC6
   modifiers: SWI5 (raises the rate), SBF (raises the rate)
   rate = ksf6_p + ksf6_p_p * SWI5 + ksf6_p_p_p * SBF
   GO:0006412
27. Phosphorylation of CDC6: CDC6 => CDC6P
   rate = Mass_Action_1_222(Vkpf6, CDC6)
   EC 2.7.11.22, GO:0004693, GO:0006468
28. Dephosphorylation of CDC6: CDC6P => CDC6
   rate = Mass_Action_1_222(Vppf6, CDC6P)
   EC 3.1.3.48, GO:0004721, GO:0006470
29. Degradation of CDC6P: CDC6P => (nothing)
   rate = Mass_Action_1_222(kd3f6, CDC6P)
   GO:0030163
30. CLB2/CDC6 complex formation: CLB2 + CDC6 => F2
   rate = Mass_Action_2_221(kasf2, CLB2, CDC6)
   GO:0043623, GO:0005515
31. CLB2/CDC6 dissociation: F2 => CLB2 + CDC6
   rate = Mass_Action_1_222(kdif2, F2)
   GO:0043624
32. CLB5/CDC6 complex formation: CLB5 + CDC6 => F5
   rate = Mass_Action_2_221(kasf5, CLB5, CDC6)
   GO:0043623, GO:0005515
33. CLB5/CDC6 dissociation: F5 => CLB5 + CDC6
   rate = Mass_Action_1_222(kdif5, F5)
   GO:0043624
34. F2 phosphorylation: F2 => F2P
   rate = Mass_Action_1_222(Vkpf6, F2)
   EC 2.7.11.22, GO:0006468, GO:0004693
35. F2P dephosphorylation: F2P => F2
   rate = Mass_Action_1_222(Vppf6, F2P)
   EC 3.1.3.48, GO:0006470, GO:0004721
36. F5 phosphorylation: F5 => F5P
   rate = Mass_Action_1_222(Vkpf6, F5)
   EC 2.7.11.22, GO:0006468, GO:0004693
37. F5P dephosphorylation: F5P => F5
   rate = Mass_Action_1_222(Vppf6, F5P)
   EC 3.1.3.48, GO:0006470, GO:0004721
38. CLB2 degradation in F2: F2 => CDC6
   rate = Mass_Action_1_222(Vdb2, F2)
   GO:0051437, GO:0008054
39. CLB5 degradation in F5: F5 => CDC6
   rate = Mass_Action_1_222(Vdb5, F5)
   GO:0051437, GO:0008054
40. CDC6 degradation in F2P: F2P => CLB2
   rate = Mass_Action_1_222(kd3f6, F2P)
   GO:0030163
41. CDC6 degradation in F5P: F5P => CLB5
   rate = Mass_Action_1_222(kd3f6, F5P)
   GO:0030163
42. CLB2 degradation in F2P: F2P => CDC6P
   rate = Mass_Action_1_222(Vdb2, F2P)
   GO:0051437, GO:0008054
43. CLB5 degradation in F5P: F5P => CDC6P
   rate = Mass_Action_1_222(Vdb5, F5P)
   GO:0051437, GO:0008054
44. Synthesis of SWI5: (nothing) => SWI5
   modifier: MCM1 (raises the rate)
   rate = ksswi_p + ksswi_p_p * MCM1
   GO:0006412
45. Degradation of SWI5: SWI5 => (nothing)
   rate = Mass_Action_1_222(kdswi, SWI5)
   GO:0030163
46. Degradation of SWI5P: SWI5P => (nothing)
   rate = Mass_Action_1_222(kdswi, SWI5P)
   GO:0030163
47. Activation of SWI5: SWI5P => SWI5
   modifier: CDC14 (raises the rate)
   rate = Mass_Action_1_222(kaswi * CDC14, SWI5P)
   EC 3.1.3.48, GO:0006470, GO:0051091, GO:0004721
48. Inactivation of SWI5: SWI5 => SWI5P
   modifier: CLB2 (raises the rate)
   rate = Mass_Action_1_222(kiswi * CLB2, SWI5)
   EC 2.7.11.22, GO:0006468, GO:0004693, GO:0043433
49. Activation of IEP: IE => IEP
   rate = MichaelisMenten_220(Vaiep, Jaiep, 1, IE)
   EC 2.7.11.22, GO:0006468, GO:0004693
50. Inactivation: IEP => IE
   rate = MichaelisMenten_220(1, Jiiep, kiiep, IEP)
   GO:0001100, GO:0006470
51. Synthesis of inactive CDC20: (nothing) => CDC20i
   modifier: MCM1 (raises the rate)
   rate = ks20_p + ks20_p_p * MCM1
   GO:0006412
52. Degradation of inactiveCDC20: CDC20i => (nothing)
   rate = Mass_Action_1_222(kd20, CDC20i)
   GO:0030163
53. Degradation of active CDC20: CDC20 => (nothing)
   rate = Mass_Action_1_222(kd20, CDC20)
   GO:0030163
54. Activation of CDC20: CDC20i => CDC20
   modifier: IEP (raises the rate)
   rate = Mass_Action_1_222(ka20_p + ka20_p_p * IEP, CDC20i)
   GO:0031536
55. Inactivation: CDC20 => CDC20i
   modifier: MAD2 (raises the rate)
   rate = k * Mass_Action_1_222(MAD2, CDC20)
   with k = 1
   GO:0001100
56. CDH1 synthesis: (nothing) => CDH1
   rate = kscdh
   GO:0006412
57. CDH1 degradation: CDH1 => (nothing)
   rate = Mass_Action_1_222(kdcdh, CDH1)
   GO:0030163
58. CDH1i degradation: CDH1i => (nothing)
   rate = Mass_Action_1_222(kdcdh, CDH1i)
   GO:0030163
59. CDH1i activation: CDH1i => CDH1
   rate = MichaelisMenten_220(Vacdh, Jacdh, 1, CDH1i)
   EC 3.1.3.48, GO:0004721, GO:0006470, GO:0031536
60. Inactivation: CDH1 => CDH1i
   rate = MichaelisMenten_220(Vicdh, Jicdh, 1, CDH1)
   EC 2.7.11.22, GO:0004693, GO:0001100, GO:0006468
61. CDC14 synthesis: (nothing) => CDC14
   rate = ks14
   GO:0006412
62. CDC14 degradation: CDC14 => (nothing)
   rate = Mass_Action_1_222(kd14, CDC14)
   GO:0030163
63. Assoc. with NET1 to form RENT: CDC14 + NET1 => RENT
   rate = Mass_Action_2_221(kasrent, CDC14, NET1)
   GO:0030869, GO:0005515, GO:0043623
64. Dissoc. from RENT: RENT => NET1 + CDC14
   rate = Mass_Action_1_222(kdirent, RENT)
   GO:0043624
65. Assoc with NET1P to form RENTP: CDC14 + NET1P => RENTP
   rate = Mass_Action_2_221(kasrentp, CDC14, NET1P)
   KEGG ko04111, GO:0043623, GO:0005515
66. Dissoc. from RENP: RENTP => CDC14 + NET1P
   rate = Mass_Action_1_222(kdirentp, RENTP)
   GO:0043624
67. Net1 synthesis: (nothing) => NET1
   rate = ksnet
   GO:0006412
68. Net1 degradation: NET1 => (nothing)
   rate = Mass_Action_1_222(kdnet, NET1)
   GO:0030163
69. Net1P degradation: NET1P => (nothing)
   rate = Mass_Action_1_222(kdnet, NET1P)
   GO:0030163
70. NET1 phosphorylation: NET1 => NET1P
   rate = Mass_Action_1_222(Vkpnet, NET1)
   EC 2.7.11.1, GO:0004672, GO:0006468, GO:0031536
71. dephosphorylation: NET1P => NET1
   rate = Mass_Action_1_222(Vppnet, NET1P)
   EC 3.6.1.11, GO:0004309, GO:0006470
72. RENT phosphorylation: RENT => RENTP
   rate = Mass_Action_1_222(Vkpnet, RENT)
   EC 2.7.11.1, GO:0031536, GO:0006468, GO:0004672
73. dephosphorylation: RENTP => RENT
   rate = Mass_Action_1_222(Vppnet, RENTP)
   EC 3.6.1.11, GO:0006470, GO:0004309
74. Degradation of NET1 in RENT: RENT => CDC14
   rate = Mass_Action_1_222(kdnet, RENT)
   GO:0030163
75. Degradation of NET1P in RENTP: RENTP => CDC14
   rate = Mass_Action_1_222(kdnet, RENTP)
   GO:0030163
76. Degradation of CDC14 in RENT: RENT => NET1
   rate = Mass_Action_1_222(kd14, RENT)
   GO:0030163
77. Degradation of CDC14 in RENTP: RENTP => NET1P
   rate = Mass_Action_1_222(kd14, RENTP)
   GO:0030163
78. TEM1 activation: TEM1GDP => TEM1GTP
   modifier: LTE1 (raises the rate)
   rate = MichaelisMenten_220(LTE1, Jatem, 1, TEM1GDP)
   GO:0005525, GO:0031536, GO:0005515
79. inactivation: TEM1GTP => TEM1GDP
   modifier: BUB2 (raises the rate)
   rate = MichaelisMenten_220(BUB2, Jitem, 1, TEM1GTP)
   GO:0005096, GO:0007094, GO:0005515
80. CDC15 activation: CDC15i => CDC15
   modifiers: TEM1GDP (raises the rate), TEM1GTP (raises the rate), CDC14 (raises the rate)
   rate = Mass_Action_1_222(ka15_p * TEM1GDP + ka15_p_p * TEM1GTP + ka15p * CDC14, CDC15i)
   EC 2.7.11.1, EC 3.1.3.48, GO:0004721, GO:0031536, GO:0006470
81. inactivation: CDC15 => CDC15i
   rate = Mass_Action_1_222(ki15, CDC15)
   EC 2.7.11.1, GO:0006469, GO:0001100
82. PPX synthesis: (nothing) => PPX
   rate = ksppx
   EC 3.6.1.11, GO:0006412
83. degradation: PPX => (nothing)
   rate = Mass_Action_1_222(Vdppx, PPX)
   GO:0030163
84. PDS1 synthesis: (nothing) => PDS1
   modifiers: SBF (raises the rate), MCM1 (raises the rate)
   rate = kspds_p + ks1pds_p_p * SBF + ks2pds_p_p * MCM1
   GO:0006412
85. degradation: PDS1 => (nothing)
   rate = Mass_Action_1_222(Vdpds, PDS1)
   GO:0051437, GO:0030163
86. Degradation of PDS1 in PE: PE => ESP1
   rate = Mass_Action_1_222(Vdpds, PE)
   GO:0030163, GO:0051437
87. Assoc. with ESP1 to form PE: PDS1 + ESP1 => PE
   rate = Mass_Action_2_221(kasesp, PDS1, ESP1)
   GO:0043623, GO:0005515, GO:0043027
88. Disso. from PE: PE => PDS1 + ESP1
   rate = Mass_Action_1_222(kdiesp, PE)
   GO:0043280, GO:0043624
89. DNA synthesis: (nothing) => ORI
   modifiers: CLB5 (raises the rate), CLB2 (raises the rate)
   rate = ksori * (eorib5 * CLB5 + eorib2 * CLB2)
   GO:0006261, GO:0000082
90. Negative regulation of DNA synthesis: ORI => (nothing)
   rate = Mass_Action_1_222(kdori, ORI)
   GO:0008156
91. Budding: (nothing) => BUD
   modifiers: CLN2 (raises the rate), CLN3 (raises the rate), CLB5 (raises the rate)
   rate = ksbud * (ebudn2 * CLN2 + ebudn3 * CLN3 + ebudb5 * CLB5)
   GO:0045782
92. Negative regulation of Cell budding: BUD => (nothing)
   rate = Mass_Action_1_222(kdbud, BUD)
   GO:0045781
93. Spindle formation: (nothing) => SPN
   modifier: CLB2 (raises the rate)
   rate = ksspn * CLB2 / (Jspn + CLB2)
   GO:0051225
94. Spindle disassembly: SPN => (nothing)
   rate = Mass_Action_1_222(kdspn, SPN)
   GO:0051228

Rules and equations
- BCK2 = b0 * MASS
- Visbf = kisbf_p + kisbf_p_p * CLB2
- CLN3 = C0 * Dn3 * MASS / (Jn3 + Dn3 * MASS)
- Vppc1 = kppc1 * CDC14
- Vppf6 = kppf6 * CDC14
- Vaiep = kaiep * CLB2
- Vacdh = kacdh_p + kacdh_p_p * CDC14
- Vicdh = kicdh_p + kicdh_p_p * (eicdhn3 * CLN3 + eicdhn2 * CLN2 + eicdhb5 * CLB5 + eicdhb2 * CLB2)
- Vkpnet = (kkpnet_p + kkpnet_p_p * CDC15) * MASS
- Vppnet = kppnet_p + kppnet_p_p * PPX
- Vasbf = kasbf * (esbfn2 * CLN2 + esbfn3 * (CLN3 + BCK2) + esbfb5 * CLB5)
- SBF = GK_219(Vasbf, Visbf, Jasbf, Jisbf)
- MCM1 = GK_219(kamcm * CLB2, kimcm, Jamcm, Jimcm)
- mu = ln(2) / mdt
- D = 1.026 / mu - 32
- F = exp((-mu) * D)
- Vd2c1 = kd2c1 * (ec1n3 * CLN3 + ec1k2 * BCK2 + ec1n2 * CLN2 + ec1b5 * CLB5 + ec1b2 * CLB2)
- Vd2f6 = kd2f6 * (ef6n3 * CLN3 + ef6k2 * BCK2 + ef6n2 * CLN2 + ef6b5 * CLB5 + ef6b2 * CLB2)
- Vkpc1 = kd1c1 + Vd2c1 / (Jd2c1 + SIC1 + C2 + C5 + SIC1P + C2P + C5P)
- Vkpf6 = kd1f6 + Vd2f6 / (Jd2f6 + CDC6 + F2 + F5 + CDC6P + F2P + F5P)
- Vdb2 = kdb2_p + kdb2_p_p * CDH1 + kdb2p * CDC20
- Vdb5 = kdb5_p + kdb5_p_p * CDC20
- Vdpds = kd1pds_p + kd2pds_p_p * CDC20 + kd3pds_p_p * CDH1
- Vdppx = kdppx_p + kdppx_p_p * (J20ppx + CDC20) * Jpds / (Jpds + PDS1)
- CLB2T = CLB2 + C2 + C2P + F2 + F2P
- CLB5T = CLB5 + C5 + C5P + F5 + F5P
- CDC14T = CDC14 + RENT + RENTP
- NET1T = NET1 + NET1P + RENT + RENTP
- SIC1T = SIC1 + C2 + C5 + SIC1P + C2P + C5P
- CDC6T = CDC6 + F2 + F5 + CDC6P + F2P + F5P
- CKIT = SIC1T + CDC6T
- CDC15i = CDC15T - CDC15
- IE = IET - IEP
- PE = ESP1T - ESP1
- TEM1GDP = TEM1T - TEM1GTP

Functions
- BB_218(A1, A2, A3, A4) = A2 - A1 + A3 * A2 + A4 * A1
- GK_219(A1, A2, A3, A4) = 2 * A4 * A1 / (A2 - A1 + A3 * A2 + A4 * A1 + sqrt((A2 - A1 + A3 * A2 + A4 * A1)^2 - 4 * (A2 - A1) * A4 * A1))
- MichaelisMenten_220(M1, J1, k1, S1) = k1 * S1 * M1 / (J1 + S1)
- Mass_Action_2_221(k1, S1, S2) = k1 * S1 * S2
- Mass_Action_1_222(k1, S1) = k1 * S1

Parameters
b0 = 0.054; bub2h = 1; bub2l = 0.2; C0 = 0.4; CDC15T = 1; Dn3 = 1; ebudb5 = 1; ebudn2 = 0.25; ebudn3 = 0.05; ec1b2 = 0.45; ec1b5 = 0.1; ec1k2 = 0.03
ec1n2 = 0.06; ec1n3 = 0.3; ef6b2 = 0.55; ef6b5 = 0.1; ef6k2 = 0.03; ef6n2 = 0.06; ef6n3 = 0.3; eicdhb2 = 1.2; eicdhb5 = 8; eicdhn2 = 0.4; eicdhn3 = 0.25; eorib2 = 0.45
eorib5 = 0.9; esbfb5 = 2; esbfn2 = 2; esbfn3 = 10; ESP1T = 1; IET = 1; J20ppx = 0.15; Jacdh = 0.03; Jaiep = 0.1; Jamcm = 0.1; Jasbf = 0.01; Jatem = 0.1
Jd2c1 = 0.05; Jd2f6 = 0.05; Jicdh = 0.03; Jiiep = 0.1; Jimcm = 0.1; Jisbf = 0.01; Jitem = 0.1; Jn3 = 6; Jpds = 0.04; Jspn = 0.14; ka15_p (ka15') = 0.002; ka15_p_p (ka15'') = 1
ka15p = 0.001; ka20_p (ka20') = 0.05; ka20_p_p (ka20'') = 0.2; kacdh_p (kacdh') = 0.01; kacdh_p_p (kacdh'') = 0.8; kaiep = 0.1; kamcm = 1; kasb2 = 50; kasb5 = 50; kasbf = 0.38; kasesp = 50; kasf2 = 15
kasf5 = 0.01; kasrent = 200; kasrentp = 1; kaswi = 2; kd14 = 0.1; kd1c1 = 0.01; kd1f6 = 0.01; kd1pds_p (kd1pds') = 0.01; kd20 = 0.3; kd2c1 = 1; kd2f6 = 1; kd2pds_p_p (kd2pds'') = 0.2
kd3c1 = 1; kd3f6 = 1; kd3pds_p_p (kd3pds'') = 0.04; kdb2_p (kdb2') = 0.003; kdb2_p_p (kdb2'') = 0.4; kdb2p = 0.15; kdb5_p (kdb5') = 0.01; kdb5_p_p (kdb5'') = 0.16; kdbud = 0.06; kdcdh = 0.01; kdib2 = 0.05; kdib5 = 0.06
kdiesp = 0.5; kdif2 = 0.5; kdif5 = 0.01; kdirent = 1; kdirentp = 2; kdn2 = 0.12; kdnet = 0.03; kdori = 0.06; kdppx_p (kdppx') = 0.17; kdppx_p_p (kdppx'') = 2; kdspn = 0.06; kdswi = 0.08
KEZ = 0.3; KEZ2 = 0.2; ki15 = 0.5; kicdh_p (kicdh') = 0.001; kicdh_p_p (kicdh'') = 0.08; kiiep = 0.15; kimcm = 0.15; kisbf_p (kisbf') = 0.6; kisbf_p_p (kisbf'') = 8; kiswi = 0.05; kkpnet_p (kkpnet') = 0.01; kkpnet_p_p (kkpnet'') = 0.6
kppc1 = 4; kppf6 = 4; kppnet_p (kppnet') = 0.05; kppnet_p_p (kppnet'') = 3; ks14 = 0.2; ks1pds_p_p (ks1pds'') = 0.03; ks20_p (ks20') = 0.006; ks20_p_p (ks20'') = 0.6; ks2pds_p_p (ks2pds'') = 0.055; ksb2_p (ksb2') = 0.001; ksb2_p_p (ksb2'') = 0.04; ksb5_p (ksb5') = 0.0008
ksb5_p_p (ksb5'') = 0.005; ksbud = 0.2; ksc1_p (ksc1') = 0.012; ksc1_p_p (ksc1'') = 0.12; kscdh = 0.01; ksf6_p (ksf6') = 0.024; ksf6_p_p (ksf6'') = 0.12; ksf6_p_p_p (ksf6''') = 0.004; ksn2_p (ksn2') = 0; ksn2_p_p (ksn2'') = 0.15; ksnet = 0.084; ksori = 2
kspds_p (kspds') = 0; ksppx = 0.1; ksspn = 0.1; ksswi_p (ksswi') = 0.005; ksswi_p_p (ksswi'') = 0.08; lte1h = 1; lte1l = 0.1; mad2h = 8; mad2l = 0.01; mdt = 90; TEM1T = 1

Events
- reset ORI: when CLB2 + CLB5 - KEZ2 < 0, set ORI = 0
- start DNA synthesis: when ORI - 1 > 0, set MAD2 = mad2h, BUB2 = bub2h
- spindle checkpoint: when SPN - 1 > 0, set MAD2 = mad2l, LTE1 = lte1h, BUB2 = bub2l
- cell division: when CLB2 - KEZ < 0, set MASS = F * MASS, LTE1 = lte1l, BUD = 0, SPN = 0